esculetin modification

Source: MetaCyc pathway diagram

Processes:
1. SAM + esculetin => isoscopoletin + H+ + SAH
   catalysed by: o-dihydric phenol O-methyltransferase (para-methylation) (needs or is activated by 2-mercaptoethanol) (inhibited by SAH, Mn2+, Zn2+, iodoacetate, p-chloromercuribenzoate); esculetin-O-methyltransferase
2. SAM + isoscopoletin => scoparone + SAH + H+
   catalysed by: esculetin-O-methyltransferase
3. esculetin + UDP-α-D-glucose => H+ + esculin + UDP
   catalysed by: UDP-glucose:scopoletin O-β-D-glucosyltransferase
4. esculetin + UDP-α-D-glucose => UDP + 4-O-β-D-glucosyl-esculetin + H+
   catalysed by: hydroxycinnamate-4-O-β-glucosyltransferase
5. UDP-α-D-glucose + esculetin => H+ + 3-O-β-D-glucosyl-esculetin + UDP
   catalysed by: flavonol 3-O-glucosyltransferase
6. SAM + esculetin => SAH + H+ + scopoletin
   catalysed by: esculetin-O-methyltransferase; esculetin 6-O-methyltransferase (meta-methylation) (needs or is activated by scopoletin, 2-mercaptoethanol) (inhibited by Zn2+, p-chloromercuribenzoate, SAH, Mn2+, iodoacetate)
7. D-glucopyranose + esculetin => esculin + H2O
   catalysed by: esculetin 6-O-glucosyltransferase (needs or is activated by D-glucono-1,5-lactone) (inhibited by Hg2+); scopolin β-glucosidase [endoplasmic reticulum]

Identifier: PWY-7058
